# Plxna1
Organism: Mus musculus
Protein name: Plexin-A1

Ligands in cell-cell communication lists:
Sema6d (Semaphorin-6D): listed by Baccin 2020, Cain 2020, CellChatDB v2, CellTalkDB, ConnectomeDB2025, NicheNet v1, OmniPath ligrecextra, Skelly 2018; SEMA6 signalling; cell-cell contact; stimulation; membrane ligand; curators' verdict: not expressed; PMID 27533782, 15543137, 28172500, 14977921, 17145500, 22632726
Sema3a (Semaphorin-3A): listed by Baccin 2020, Cain 2020, CellTalkDB, ConnectomeDB2025, NicheNet v1, OmniPath ligrecextra, Skelly 2018; stimulation; secreted ligand; curators' verdict: not expressed; PMID 30353093, 10520994, 11239433, 25335892, 15121181
Farp2 (FERM, ARHGEF and pleckstrin domain-containing protein 2): listed by Cain 2020, LIANA mouse consensus, OmniPath ligrecextra, Skelly 2018; PMID 32196115
Sema3f (Semaphorin-3F): listed by Cain 2020, ConnectomeDB2025, OmniPath ligrecextra, Skelly 2018; PMID 11239433, 26156437
Sema5a (Semaphorin-5A): listed by CellChatDB v2, CellTalkDB, ConnectomeDB2025, LIANA mouse consensus; SEMA5 signalling; cell-cell contact; PMID 27533782, 21835343, 25313870, 26633812
Slit2 (Slit homolog 2 protein): listed by CellTalkDB, ConnectomeDB2025, LIANA mouse consensus; inferred from the human pair; PMID 25485759
Ccn3 (CCN family member 3): listed by OmniPath ligrecextra, Skelly 2018; PMID 32196115
Sema5b (Semaphorin-5B): listed by CellChatDB v2, LIANA mouse consensus; SEMA5 signalling; cell-cell contact; PMID 27533782
Sema6c (Semaphorin-6C): listed by CellTalkDB, ConnectomeDB2025; PMID 17145500, 14685275, 22632726
Slit1 (Slit homolog 1 protein): listed by CellTalkDB, ConnectomeDB2025; inferred from the human pair; PMID 25485759
Slit3 (Slit homolog 3 protein): listed by CellTalkDB, ConnectomeDB2025; PMID 25485759, 39386533
H2-Ea-ps: listed by NicheNet v1; predicted
Plxna1 (Plexin-A1): listed by Cain 2020
Sema3b (Semaphorin-3B): listed by CellTalkDB; PMID 22998873
Sema3e (Semaphorin-3E): listed by CellTalkDB; PMID 11239433
Sema3g (Semaphorin-3G): listed by ConnectomeDB2025; inferred from the human pair; PMID 32365351